Organism: Arabidopsis thaliana
Source: PlantGSEA

Genes (30):
AT2G39630, AT1G76400, DPMS3, AT5G07630, ALG10, GMII, STT3B, AT1G16570, DPMS1, AT3G57220, CGL1, AT1G78800, LPPgamma, ALG3, AT5G38460, AT1G24320, EBS3, GPT, AT4G16710, ATDAD1, STT3A, AT4G18230, FUT11, ALG12, DGL1,
AT2G44660, XYLT, MNS3, LEW3, DPMS2

N-Glycan biosynthesis

Gene set: KEGG_N-GLYCAN_BIOSYNTHESIS
N-glycans or asparagine-linked glycans are major constituents of glycoproteins in eukaryotes. N-glycans are covalently attached to asparagine with the consensus sequence of Asn-X-Ser/Thr by an N-glycosidic bond, GlcNAc b1- Asn. Biosynthesis of N-glycans begins on the cytoplasmic face of the ER membrane with the transferase reaction of UDP-GlcNAc and the lipid-like precursor P-Dol (dolichol phosphate) to generate GlcNAc a1- PP-Dol. After sequential addition of monosaccharides by ALG glycosyltransferases, the N-glycan precursor is attached by the OST (oligosaccharyltransferase) complex to the polypeptide chain that is being synthesized and translocated through the ER membrane. The protein-bound N-glycan precursor is subsequently trimmed, extended, and modified in the ER and Golgi by a complex series of reactions catalyzed by membrane-bound glycosidases and glycosyltransferases. N-glycans thus synthesized are classified into three types: high-mannose type, complex type, and hybrid type. Defects in N-glycan biosynthesis lead to a variety of human diseases known as congenital disorders of glycosylation [DS:H00118 H00119].
Authors: Liming Lai and Xijin Ge
Collection: KEGG
